fzd8b (ZFIN:ZDB-GENE-000328-4)
GO-CAM causal activity model. Organism: Danio rerio.

Annotated activities:
- fzd8b acts causally upstream of or within dorsal/ventral pattern formation [mutant phenotype: PMID 9753682]